Source: MetaCyc pathway diagram

Processes:
1. O2 + NAD(P)H + H+ + phenazine-1-carboxylate => NAD(P)+ + 2-hydroxyphenazine-1-carboxylate + H2O
   catalysed by: PhzO
2. 2-hydroxyphenazine-1-carboxylate + H+ => CO2 + 2-hydroxyphenazine

The pathway described above is: 2-hydroxyphenazine biosynthesis

Identifier: PWY-5776
